Reaction: an N1-methyladenine in RNA + 2-oxoglutarate + O2 = an adenine in RNA + formaldehyde + CO2 + succinate
Mass and charge balanced.

The same reaction in each source database:
- MetaCyc: an N1-methyladenine in RNA + 2-oxoglutarate + dioxygen => an adenine in RNA + CO2 + formaldehyde + succinate

Names: mRNA N(1)-methyladenine demethylase
EC numbers: 1.14.11.54 (mRNA N(1)-methyladenine demethylase)
Source identifiers: MetaCyc RXN-21233
MetaNetX MNXR192979
